An enzyme

## Reaction
- ATP + (phosphate)n = ADP + (phosphate)n+1

## Reactions in KEGG
- ATP + Polyphosphate <=> ADP + Polyphosphate (R02184)

## Substrates
- ATP; (phosphate)n

## Products
- ADP; (phosphate)n+1

## Pathways
- Oxidative phosphorylation (map00190)

The enzyme described above: ATP-polyphosphate phosphotransferase
EC 2.7.4.1
Class: Transferases > Transferring phosphorus-containing groups > Phosphotransferases with a phosphate group as acceptor
Systematic name: ATP:polyphosphate phosphotransferase
Also called: polyphosphate kinase 1; ppk1 (gene name); polyphosphate kinase (ambiguous); polyphosphoric acid kinase (ambiguous)

## Comment
- The enzyme is responsible for the synthesis of most of the cellular polyphosphate, using the terminal phosphate of ATP as substrate.

## Orthologs
- polyphosphate kinase (ppk1, K00937): E. coli ppk
- vacuolar transporter chaperone complex subunit 4 (VTC4, K27692): budding yeast VTC4

## History
- EC 2.7.4.1 created 1961, modified 2021

## References
- HOFFMANN-OSTENHOF O et al. [A new transphosphorylase from yeast.] Biochim Biophys Acta 14:285 (1954) PMID:13172250
- KORNBERG A et al. Metaphosphate synthesis by an enzyme from Escherichia coli. Biochim Biophys Acta 20:215-27 (1956) PMID:13315368
- MUHAMMED A. Studies on biosynthesis of polymetaphosphate by an enzyme from Corynebacterium xerosis. Biochim Biophys Acta 54:121-32 (1961) PMID:14476999
- Ahn K and Kornberg A. Polyphosphate kinase from Escherichia coli. Purification and demonstration of a phosphoenzyme intermediate. J Biol Chem 265:11734-9 (1990) PMID:2164013
- Kumble KD et al. Phosphohistidyl active sites in polyphosphate kinase of Escherichia coli. Proc Natl Acad Sci U S A 93:14391-5 (1996) PMID:8962061
